Trefentanil hydrochloride (USAN)
KEGG drug D06208

Properties:
* Formula: C25H31FN6O2. HCl
* Exact mass: 502.2259
* Mol weight: 503.012

Efficacy:
* Analgesic (narcotic), Opioid receptor agonist

Targets:
* OPRM1

Pathways of the targets:
* Neuroactive ligand-receptor interaction (hsa04080)

Class:
* Analgesic
* DG01984  Opioid analgesics

Classification:
* Drug groups > Analgesic > DG01984  Opioid analgesics
* Target-based classification of drugs > G Protein-coupled receptors > Rhodopsin family > Opioid > OPRM1

Comment:
* Phenylpiperidine derivative

Cross-references:
* CAS: 120656-93-1
* PubChem: 47207866
* LigandBox: D06208
